MNXR105842: Y+LAT2 Utilized transport

Reaction: Na(+) (MNXM27) [side 1] + L-citrulline (MNXM732471) [side 2] + L-serine (MNXM737787) [side 1] = Na(+) (MNXM27) [side 2] + L-citrulline (MNXM732471) [side 1] + L-serine (MNXM737787) [side 2]
Mass and charge balanced. Transport between compartments.
Compounds:
- Na(+) (MNXM27; chebi:29101), Na, charge 1, SMILES [Na+]
- L-citrulline (MNXM732471; chebi:57743), C6H13N3O3, charge 0, SMILES NC(=O)NCCC[C@H]([NH3+])C(=O)[O-]
- L-serine (MNXM737787; chebi:33384), C3H7NO3, charge 0, SMILES [NH3+][C@@H](CO)C(=O)[O-]

The same reaction in each source database:
- BiGG r1931 (Y+LAT2 Utilized transport): Sodium [cytosol] + L-Serine [cytosol] + L-Citrulline [extracellular] = L-Citrulline [cytosol] + Sodium [extracellular] + L-Serine [extracellular]
